ZNF420 (zinc finger protein 420)
Signalling relations curated in SPIKE. Organism: Homo sapiens.

- Upstream: ATM inhibits (-) ZNF420 by phosphorylation [Wang 2010, PMID 20713054]
- Upstream: ATM regulates (effect not stated) ZNF420 by phosphorylation [Matsuoka 2007, PMID 17525332]
- Downstream: ZNF420 activates (+) the regulation of TP53 by HDAC1 by physical interaction, acting on HDAC1 [Tian 2009, PMID 19377469]
- Interacts with: TP53 (IP) [PMID 19377469]